Relations of Homo sapiens MIR548AC in Comparative Toxicogenomics Database, through Pathway Commons

MIR548AC is affected by Triton X-100 [PMID 25377654]; decabromodiphenyl ether [PMID 34166751]; sodium arsenite [PMID 34032870].